5-methoxycarbonylmethyl-2-thiouridine-tRNA biosynthesis in Drosophila persimilis (Fruit fly)

Class: tRNA modification

Member: Cytoplasmic tRNA 2-thiolation protein 1, gene GL16852, UniProt B4GHY8, EC 2.7.7.-
  Location: Cytoplasm
  Function: Plays a central role in 2-thiolation of mcm(5)S(2)U at tRNA wobble positions of tRNA(Lys), tRNA(Glu) and tRNA(Gln). Directly binds tRNAs and probably acts by catalyzing adenylation of tRNAs, an intermediate required for 2-thiolation. It is unclear whether it acts as a sulfurtransferase that transfers sulfur from thiocarboxylated URM1 onto the uridine of tRNAs at wobble position.
  Evidence for the pathway: by sequence model
Member: Cytoplasmic tRNA 2-thiolation protein 2, gene GL21098, UniProt B4GWY0
  Location: Cytoplasm
  Function: Plays a central role in 2-thiolation of mcm(5)S(2)U at tRNA wobble positions of tRNA(Lys), tRNA(Glu) and tRNA(Gln). May act by forming a heterodimer with NCS6/CTU1 that ligates sulfur from thiocarboxylated URM1 onto the uridine of tRNAs at wobble position.
  Evidence for the pathway: by sequence model
Member: Adenylyltransferase and sulfurtransferase MOCS3, gene Uba4, UniProt B4GKQ3, EC 2.7.7.80, 2.8.1.11
  [molybdopterin-synthase sulfur-carrier protein]-C-terminal Gly-Gly + ATP + H(+) = [molybdopterin-synthase sulfur-carrier protein]-C-terminal Gly-Gly-AMP + diphosphate [RHEA:43616]
  [molybdopterin-synthase sulfur-carrier protein]-C-terminal Gly-Gly-AMP + S-sulfanyl-L-cysteinyl-[cysteine desulfurase] + AH2 = [molybdopterin-synthase sulfur-carrier protein]-C-terminal-Gly-aminoethanethioate + L-cysteinyl-[cysteine desulfurase] + A + AMP + 2 H(+) [RHEA:48612]
  Cofactors: Zn(2+)
  Location: Cytoplasm, cytosol
  Function: Plays a central role in 2-thiolation of mcm(5)S(2)U at tRNA wobble positions of cytosolic tRNA(Lys), tRNA(Glu) and tRNA(Gln). Also essential during biosynthesis of the molybdenum cofactor. Acts by mediating the C-terminal thiocarboxylation of sulfur carriers URM1 and MOCS2A. Its N-terminus first activates URM1 and MOCS2A as acyl-adenylates (-COAMP), then the persulfide sulfur on the catalytic cysteine is transferred to URM1 and MOCS2A to form thiocarboxylation (-COSH) of their C-terminus. The reaction probably involves hydrogen sulfide that is generated from the persulfide intermediate and that acts as a nucleophile towards URM1 and MOCS2A. Subsequently, a transient disulfide bond is formed. Does not use thiosulfate as sulfur donor; NFS1 probably acting as a sulfur donor for thiocarboxylation reactions.
  Evidence for the pathway: by sequence model
Member: Ubiquitin-related modifier 1 homolog, gene Urm1, UniProt B4GUT1
  Location: Cytoplasm
  Function: Acts as a sulfur carrier required for 2-thiolation of mcm(5)S(2)U at tRNA wobble positions of cytosolic tRNA(Lys), tRNA(Glu) and tRNA(Gln). Serves as sulfur donor in tRNA 2-thiolation reaction by being thiocarboxylated (-COSH) at its C-terminus by MOCS3. The sulfur is then transferred to tRNA to form 2-thiolation of mcm(5)S(2)U. Also acts as a ubiquitin-like protein (UBL) that is covalently conjugated via an isopeptide bond to lysine residues of target proteins such as Prx2/Jafrac1, Ciao1, Eip71CD and GILT1. The thiocarboxylated form serves as substrate for conjugation and oxidative stress specifically induces the formation of UBL-protein conjugates.
  Evidence for the pathway: by sequence model
